MNXR143791: reaction in the MetaNetX namespace

Reaction: adenosine 3',5'-bisphosphate + H(+) + brassinolide 22-O-sulfate = 3'-phosphoadenylyl sulfate + brassinolide
Mass and charge balanced.
Compounds:
- adenosine 3',5'-bisphosphate (MNXM1103458; chebi:58343), C10H11N5O10P2, charge -4, SMILES NC1=NC=NC2=C1N=CN2[C@@H]1O[C@H](COP(=O)([O-])[O-])[C@@H](OP(=O)([O-])[O-])[C@H]1O
- H(+) (MNXM1; mnx:PROTON), H, charge 1, SMILES [H+]
- brassinolide 22-O-sulfate (MNXM818378; metacycM:CPD-19794), C28H47O9S, charge -1, SMILES CC(C)[C@H](C)[C@@H](O)[C@H](OS(=O)(=O)[O-])[C@@H](C)C1CC[C@H]2C3COC(=O)[C@H]4C[C@H](O)[C@H](O)C[C@]4(C)C3CC[C@]12C
- 3'-phosphoadenylyl sulfate (MNXM1104555; chebi:58339), C10H11N5O13P2S, charge -4, SMILES NC1=NC=NC2=C1N=CN2[C@@H]1O[C@H](COP(=O)([O-])OS(=O)(=O)[O-])[C@@H](OP(=O)([O-])[O-])[C@H]1O
- brassinolide (MNXM739698; chebi:28277), C28H48O6, charge 0, SMILES CC(C)[C@H](C)[C@@H](O)[C@H](O)[C@@H](C)[C@H]1CC[C@H]2[C@@H]3COC(=O)[C@H]4C[C@H](O)[C@H](O)C[C@]4(C)[C@H]3CC[C@]12C
EC numbers: 2.8.2; 2.8.2.M2

The same reaction in each source database:
- MetaCyc RXN-10875: 3'-phosphoadenylyl-sulfate + brassinolide => adenosine 3',5'-bisphosphate + brassinolide 22-O-sulfate + H+
- SABIO-RK 15229: 3'-Phosphoadenylyl sulfate + Brassinolide = Adenosine 3',5'-bisphosphate + Brassinolide 22-O-sulfate
- ModelSEED rxn45601: 3-phosphoadenylylsulfate + Brassinolide = Adenosine 3-5-bisphosphate + H+ + brassinolide 22-O-sulfate
